HERV class-II K(HML-2) env
Organism: Homo sapiens
Source: UniProt family, subfamily

Members (12):
- 113, ERVK-18, ERVK-19, ERVK-21, ERVK-24, ERVK-25, ERVK-5, ERVK-6, ERVK-7, ERVK-8, ERVK-9, HERVK